Automatic matches of the figure's words to Homo sapiens gene names (unchecked): CD79A, CD79B, SYK, LYN, BTK, MYD88, CARD11, BCL10, MALT1

Caption: Ibrutinib targets BTK, a kinase that is critical for signal transduction through the B-cell receptor pathway.BTK: Bruton’s tyrosine kinase; CLL: Chronic lymphocytic leukemia.
Paper: Ibrutinib: a first in class covalent inhibitor of Bruton’s tyrosine kinase. Matthew S Davids, et al. Future Oncol. ;10(6):957-967. PMC4632638, F2
Pathway figure: Ibrutinib: a first in class covalent inhibitor of Bruton’s tyrosine kinase
